Pathway figure: Regulation of neutrophil metabolism
Paper: Metabolic Insight of Neutrophils in Health and Disease. Sachin Kumar, et al. Front Immunol. 2019;10:2099. PMC6764236, F2
Possible Homo sapiens genes, matched automatically to the figure's text: MTOR, ACY1, FAS

Caption: Regulation of neutrophil metabolism. Neutrophil utilizes distinct metabolic pathways including glucose oxidation, glycogen breakdown and β-oxidation of fatty acids. After transport of glucose in the cytosol, hexokinase converts it to G6P that participate in different pathways like glycolysis, PPP, glycogen synthesis, or ER cycling. Glycolysis converts glucose to pyruvate that can further utilize in TCA cycle or forms lactate. G6PT and G6Pase regulate recycling of G6P in ER and disruption of glucose/G6P balance and ER stress due to G6PT or G6Pase-β deficiencies result in impaired energy homeostasis, functions, and survivals of neutrophils. While FFA gets transport to the cytosol and autophagy also release FFA that undergoes β-oxidation and provides a high level of ATPs through mitochondrial OxPHOS pathway and regulates neutrophil differentiation. On the other hand, in neutrophils FAS and PexRAP produce peroxisomal lipids that get incorporated into the plasma membrane and thus maintaining membrane integrity and viability. Mitochondrial OxPHOS provides ATPs that also drives purinergic signaling in neutrophils. Transcriptional regulator HIF-1α regulates glucose transport as well as enzymes involved in the glycolysis. HIF-1α regulates PPARy, that also increases glucose uptake and regulates fatty acid metabolism. Interestingly, over-activation of PPARy in diverse diseases leads to defective energetics and functions of neutrophils. mTOR functions as a master regulator of mitochondrial metabolism and also regulates purinergic signaling. AMPK that senses AMP-ATP levels also controls neutrophil metabolism and functions.
